KNTC1-ZW10-ZWILCH complex
Homo sapiens, CORUM

The KNTC1-ZW10-ZWILCH complex is essential for the mitotic checkpoint.

Functions: mitotic cell cycle checkpoint signaling
Cell line: HeLa cells
Purification: anti tag coimmunoprecipitation; fluorescence microscopy
Reference: PMID 15824131

Subunits (3):
- ZW10 (zw10 kinetochore protein): Centromere/kinetochore protein zw10 homolog
- ZWILCH (zwilch kinetochore protein): Protein zwilch homolog
- KNTC1 (kinetochore associated 1): Kinetochore-associated protein 1
